A biosynthetic gene cluster
Organism: Streptomyces bikiniensis (NCBI taxon 1896)
Biosynthetic class: PKS
Locus: AY509120.1
Annotation: completeness unknown, quality questionable.

Genes, in cluster order
- ORF1 (AAS79439.1): conserved hypothetical protein
- ORF2 (AAS79440.1): conserved hypothetical protein. predicted role: other
- ORF3 (AAS79441.1): conserved hypothetical protein. predicted role: biosynthetic, additional
- chmCIV (AAS79442.1): putative D-chalcose pathway component. predicted role: biosynthetic, additional; domain order Aminotran_1_2
- chmCI (AAS79443.1): putative O-methyltransferase in D-chalcose pathway
- chmCV (AAS79444.1): putative D-chalcose pathway component
- chmR (AAS79445.1): putative beta-glucosidase
- chmPII (AAS79446.1): P450. predicted role: biosynthetic, additional; domains p450
- chmPI (AAS79447.1): P450. predicted role: biosynthetic, additional; domains p450
- chmI (AAS79448.1): putative thioesterase TEII family. predicted role: biosynthetic, additional; domain order Thioesterase
- chmAII (AAS79449.1): putative TDP-glucose 4,6-dehydratase. predicted role: biosynthetic, additional; domain order NAD_binding_4
- chmAI (AAS79450.1): putative TDP-glucose synthase. predicted role: biosynthetic, additional; domains NTP_transf_3
- chmJ (AAS79451.1): putative 3-epimerase in D-allose pathway. predicted role: biosynthetic, additional; domains dTDP_sugar_isom
- chmMII (AAS79452.1): putative 3'OH-methyltransferase in D-mycinose pathway
- chmHI (AAS79453.1): P450. predicted role: biosynthetic, additional; domains p450
- chmHII (AAS79454.1): ferredoxin. predicted role: other
- chmD (AAS79455.1): putative 4-ketoreductase in D-allose pathway. predicted role: biosynthetic, additional; domain order NAD_binding_4
- chmMI (AAS79456.1): putative 2'OH-methyltransferase in D-mycinose pathway
- chmN (AAS79457.1): putative D-allose glycosyltransferase. predicted role: biosynthetic, additional; domains MGT
- chrB (AAS79458.1): putative resistance determinant
- chmGI (AAS79459.1): polyketide synthase subunit. predicted role: biosynthetic; domain order PKS_KS(Hybrid-KS) - PKS_AT - ACP - PKS_KS(Modular-KS) - PKS_AT - PKS_KR - PKS_PP - PKS_KS(Modular-KS) - PKS_AT - PKS_DH - PKS_KR - PKS_PP - PKS_Docking_Cterm
- chmGII (AAS79460.1): polyketide synthase subunit. predicted role: biosynthetic; domain order PKS_Docking_Nterm - PKS_KS(Modular-KS) - PKS_AT - PKS_DH - PKS_KR - PKS_PP - PKS_Docking_Cterm
- chmGIII (AAS79461.1): polyketide synthase subunit. predicted role: biosynthetic; domain order PKS_Docking_Nterm - PKS_KS(Modular-KS) - PKS_AT - PKS_DHt - PKS_KR - PKS_PP - PKS_KS(Modular-KS) - PKS_AT - PKS_DH - PKS_ER - PKS_KR - PKS_PP - PKS_Docking_Cterm
- chmGIV (AAS79462.1): polyketide synthase subunit. predicted role: biosynthetic; domain order PKS_Docking_Nterm - PKS_KS(Modular-KS) - PKS_AT - PKS_KR - PKS_PP - PKS_Docking_Cterm
- chmGV (AAS79463.1): polyketide synthase subunit. predicted role: biosynthetic; domain order PKS_KS(Modular-KS) - PKS_AT - ACP - Thioesterase
- chmCII (AAS79464.1): putative NDP-hexose 3,4-isomerase. predicted role: biosynthetic, additional
- chmCIII (AAS79465.1): putative chalcose glycosyltransferase. predicted role: biosynthetic, additional; domains MGT
- chmU (AAS79466.1): putative post-PKS ketoreductase. predicted role: biosynthetic, additional; domain order PKS_KR
- ORF4 (AAS79467.1): putative permease
- ORF5 (AAS79468.1): conserved hypothetical protein
- ORF6 (AAS79469.1): putative D-alanyl-D-alanine carboxypeptidase
- ORF7 (AAS79470.1): sensory histidine kinase. predicted role: regulatory
- ORF8 (AAS79471.1): putative two-component system response regulator. predicted role: regulatory
- ORF9 (AAS79472.1): putative permease
- ORF10 (AAS79473.1): conserved hypothetical protein
- ORF11 (AAS79474.1): putative permease
- ORF12 (AAS79475.1): putative merR-family transcriptional regulator
- ORF13 (AAS79476.1): thioesterase TEII family. predicted role: biosynthetic, additional; domain order Thioesterase
- ORF14 (AAS79477.1): hypothetical protein
- ORF15 (AAS79478.1): putative response regulator. predicted role: regulatory
- ORF16 (AAS79479.1): hypothetical protein

References: PMID 15561847

This cluster makes chalcomycin A (MIBiG BGC0000035).

Compounds
- chalcomycin A: C35H56O14, 700.3670 Da; SMILES CO[C@@H]1C[C@H](C)O[C@H](OC2C(C)CC(C)(O)C(=O)\C=C\C3OC3C(CO[C@@H]3O[C@H](C)[C@@H](O)[C@@H](OC)[C@H]3OC)C(C)OC(=O)\C=C\C2C)[C@H]1O; bioactivity: antibacterial; database ids npatlas:NPA04454